Pathway: L-threonine degradation via oxydo-reductase pathway
Organism: Salmonella dublin (strain CT_02021853)

Class: Amino-acid degradation

Sub-pathway: glycine from L-threonine
Step 1 of 2: L-threonine 3-dehydrogenase, gene tdh (SeD_A4094), UniProt B5FLI6, EC 1.1.1.103
  L-threonine + NAD(+) = (2S)-2-amino-3-oxobutanoate + NADH + H(+) [RHEA:13161]
  Cofactors: Zn(2+)
  Location: Cytoplasm
  Function: Catalyzes the NAD(+)-dependent oxidation of L-threonine to 2-amino-3-ketobutyrate.
  Evidence for the pathway: by sequence model
